Reaction: [thyroglobulin]-L-tyrosine (MNXM1090448) + iodide (MNXM1371248) + H2O2 (MNXM732620) = [thyroglobulin]-3-iodo-L-tyrosine (MNXM1090449) + 2 H2O (WATER)
Not balanced or not checked.
Compounds:
- [thyroglobulin]-L-tyrosine (MNXM1090448; rheaG:12274)
- iodide (MNXM1371248; chebi:16382), I, charge -1, SMILES [I-]
- H2O2 (MNXM732620; chebi:16240), H2O2, charge 0, SMILES [H]OO[H]
- [thyroglobulin]-3-iodo-L-tyrosine (MNXM1090449; rheaG:12275)
- H2O (WATER; mnx:WATER), H2O, charge 0, SMILES [H]O[H]

The same reaction in each source database:
- Rhea: [thyroglobulin]-L-tyrosine + iodide + H2O2 + H(+) = [thyroglobulin]-3-iodo-L-tyrosine + 2 H2O

Names: iodide peroxidase
EC numbers: 1.11.1.8 (iodide peroxidase)
Source identifiers: Rhea 48956
MetaNetX MNXR169317
